A compound

[Properties]
- Formula: C29H44O4
- Exact mass: 456.3240
- Mol weight: 456.66

This compound is Callystatin A.
KEGG compound C16891

[Cross-references]
- CAS: 189883-16-7
- PubChem: 96023394
- ChEBI: 80782
- NIKKAJI: J1.438.177E
